Ortholog: nucleolar protein 58
KEGG ortholog K14565
Symbol: NOP58

## Pathways
* Ribosome biogenesis in eukaryotes (map03008)

## Functional classification
* KEGG Orthology (KO) > Brite Hierarchies > Protein families: genetic information processing > Ribosome biogenesis
* Ribosome biogenesis > Eukaryotic type > Sno RNPs > Box C/D snoRNPs

## Genes in model organisms
* Homo sapiens (human): NOP58
* Mus musculus (house mouse): Nop58
* Drosophila melanogaster (fruit fly): nop5
* Caenorhabditis elegans (nematode): nol-58
* Saccharomyces cerevisiae (budding yeast): NOP58
* Arabidopsis thaliana (thale cress): AT3G05060, AT5G27120, AT5G27140
* Rattus norvegicus (rat): Nop58
* Danio rerio (zebrafish): nop58
* Schizosaccharomyces pombe (fission yeast): nop58
* Oryza sativa japonica (Japanese rice): 4329457, 4332840, 4332841, 4350687, 4352036

## Cross-references
* COG: COG1498

## References
* Lyman SK et al. Human Nop5/Nop58 is a component common to the box C/D small nucleolar ribonucleoproteins. RNA 5:1597-604 (1999) doi:10.1017/s1355838299991288
* Lafontaine DL and Tollervey D. Nop58p is a common component of the box C+D snoRNPs that is required for snoRNA stability. RNA 5:455-67 (1999) doi:10.1017/s135583829998192x
* Watkins NJ et al. Assembly and maturation of the U3 snoRNP in the nucleoplasm in a large dynamic multiprotein complex. Mol Cell 16:789-98 (2004) doi:10.1016/j.molcel.2004.11.012
